ccr3 signaling in eosinophils
Signed pathway graph from BioCarta. Organism: Homo sapiens.
Genes (20): C3, CCL11, CCR3, CFL1, DECR1, GNAQ, HRAS, LIMK1, MAP2K1, MAPK1, MAPK3, MYL2, PIK3C2G, PLCB1, PPP1R12B, PRRT2, PTK2, RAF1, RHOA, ROCK2

- CCL11 activates or gives rise to (+) GNAQ; EOTAXIN/CCR3/g-alpha-s/g-beta/g-gamma
- CCR3/g-alpha-s/g-beta/g-gamma/g-alpha-q activates or gives rise to (+) GNAQ; EOTAXIN/CCR3/g-alpha-s/g-beta/g-gamma
- EOTAXIN/CCR3/g-alpha-s/g-beta/g-gamma activates or gives rise to (+) PIK3C2G
- PIK3C2G activates or gives rise to (+) PTK2
- PTK2 activates or gives rise to (+) HRAS
- GNAQ activates or gives rise to (+) PLCB1
- PLCB1 activates or gives rise to (+) DAG
- PIP2 activates or gives rise to (+) IP3; DAG
- DAG activates or gives rise to (+) PKC
- IP3 activates or gives rise to (+) Ca2+
- Ca2+ activates or gives rise to (+) PKC
- PKC activates or gives rise to (+) DECR1
- DECR1 activates transcription of (+) ROS
- guanosine 5`-triphosphate activates or gives rise to (+) nucleoside diphosphate; HRAS
- HRAS activates or gives rise to (+) nucleoside diphosphate; RAF1
- RAF1 activates or gives rise to (+) MAP2K1
- MAP2K1 activates or gives rise to (+) MAPK3
- Y-27632 activates or gives rise to (+) ROCK2
- exoenzyme C3 activates or gives rise to (+) RHOA
- RHOA activates or gives rise to (+) ROCK2
- ROCK2 activates or gives rise to (+) PPP1R12B; LIMK1; MYL2
- LIMK1 activates or gives rise to (+) CFL1
- CFL1 promotes (+) actin filament stabilization (process)
- PPP1R12B activates or gives rise to (+) MYL2
- MYL2 promotes (+) actin filament organization (process)
- MAPK1 activates or gives rise to (+) MAPK1; MAPK3
- MAPK1 activates transcription of (+) ROS
- MAPK3 activates or gives rise to (+) MAPK1
- MAPK3 activates transcription of (+) ROS